A KEGG ortholog group

[Pathways]
* Nitrogen metabolism (map00910)

[Modules]
* Nitrate assimilation (M00615)

[Functional classification]
* KEGG Orthology (KO) > Brite Hierarchies > Protein families: signaling and cellular processes > Transporters
* Transporters > Major facilitator superfamily (MFS) > Nitrate/nitrite transporters > Nitrate/nitrite porter (NNP) family

The ortholog described above: MFS transporter, NNP family, nitrate/nitrite transporter
KEGG ortholog K02575
Symbol: NRT2, narK, nrtP, nasA

[Genes in model organisms]
* Arabidopsis thaliana (thale cress): NRT2:1, NRT2.2, NRT2.5, NRT2.6, NRT2.7, NRT2.4, NRT2.3
* Escherichia coli K-12 MG1655: narK, narU
* Bacillus subtilis subsp. subtilis 168: nasA, narK
* Oryza sativa japonica (Japanese rice): 107277478, NRT2.3, NRT2.1, NRT2.2
* Mycobacterium tuberculosis H37Rv: narK3, narU, narK2, narK1
* Pseudomonas aeruginosa PAO1: nasA, narK2, narK1

[Cross-references]
* COG: COG2223
* GO: 0015112
* TC: 2.A.1.8

[References]
* Noji S et al. The narK gene product participates in nitrate transport induced in Escherichia coli nitrate-respiring cells. FEBS Lett 252:139-43 (1989) PMID:2668029
